Organism: Homo sapiens
Source: Surfaceome, subclasses

Members (3):
ERVK-18, ERVK-24, ERVK13-1

Category: HERV2;Other